B3GAT1: pathway-derived functional interactions
Reactome functional interaction network. Organism: Homo sapiens.

B3GAT1 acts on [catalysis] AGRN, BCAN, BGN, CSPG4, CSPG5, DCN, GPC1, GPC2, GPC3, GPC4, GPC5, GPC6, HSPG2, NCAN, SDC1, SDC2, SDC3, SDC4, VCAN.